Organism: Burkholderia lata (strain ATCC 17760 / DSM 23089 / LMG 22485 / NCIMB 9086 / R18194 / 383)

Member: Fructose-1,6-bisphosphatase class 1, gene fbp (Bcep18194_A4125), UniProt Q39IJ4, EC 3.1.3.11
  beta-D-fructose 1,6-bisphosphate + H2O = beta-D-fructose 6-phosphate + phosphate [RHEA:11064]
  Cofactors: Mg(2+)
  Location: Cytoplasm
  Evidence for the pathway: by sequence model
Member: Glucose-6-phosphate isomerase, gene pgi (Bcep18194_A5218), UniProt Q39FF4, EC 5.3.1.9
  alpha-D-glucose 6-phosphate = beta-D-fructose 6-phosphate [RHEA:11816]
  Location: Cytoplasm
  Evidence for the pathway: by sequence model

Pathway: gluconeogenesis (carbohydrate biosynthesis) in Burkholderia lata (strain ATCC 17760 / DSM 23089 / LMG 22485 / NCIMB 9086 / R18194 / 383).
